Regulated entity: NOTCH2
Type: protein
Organism: Homo sapiens
Identifier: Q04721
Protein name: Neurogenic locus notch homolog protein 2

Curated causal relations that act on it:
1. DLL1 (Delta-like protein 1) up-regulates NOTCH2 by binding.
  Evidence (PMID 23111325; Homo sapiens): In this study, we demonstrate that dll1 can activate notch signaling mostly through notch2 receptor and can contribute to drug resistance to bortezomib, both in murine and human mm cells.
2. GXYLT1 (Glucoside xylosyltransferase 1) up-regulates NOTCH2 by binding.
  Evidence (PMID 22117070; Homo sapiens): We have previously identified two human genes, gxylt1 and gxylt2, encoding glucoside xylosyltransferases responsible for the transfer of xylose to o-linked glucose. The identity of the enzyme further elongating the glycan to generate the final trisaccharide xylose-xylose-glucose, however, remained unknown. Here, we describe that the human gene c3orf21 encodes a udp-xylose:alfa-xyloside alfa1,3-xylosyltransferase, acting on xylose-alfa1,3-glucosebeta1-containing acceptor structures. We have, therefore, renamed it xxylt1 (xyloside xylosyltransferase 1). Xxylt1 cannot act on a synthetic acceptor containing an alfa-linked xylose alone, but requires the presence of the underlying glucose. Activity on notch egf repeats was proven by in vitro xylosylation of a mouse notch1 fragment recombinantly produced in sf9 insect cells, a bacterially expressed egf repeat from mouse notch2 modified in vitro by rumi and gxylt2 and in vivo by co-expression of the enzyme with the notch1 fragment. The enzyme was shown to be a typical type ii membrane-bound glycosyltransferase localized in the endoplasmic reticulum.
3. GXYLT2 (Glucoside xylosyltransferase 2) up-regulates NOTCH2 by binding.
  Evidence (PMID 22117070; Homo sapiens; Xylosylation in ER membrane): We have previously identified two human genes, gxylt1 and gxylt2, encoding glucoside xylosyltransferases responsible for the transfer of xylose to o-linked glucose. The identity of the enzyme further elongating the glycan to generate the final trisaccharide xylose-xylose-glucose, however, remained unknown. Here, we describe that the human gene c3orf21 encodes a udp-xylose:alfa-xyloside alfa1,3-xylosyltransferase, acting on xylose-alfa1,3-glucosebeta1-containing acceptor structures. We have, therefore, renamed it xxylt1 (xyloside xylosyltransferase 1). Xxylt1 cannot act on a synthetic acceptor containing an alfa-linked xylose alone, but requires the presence of the underlying glucose. Activity on notch egf repeats was proven by in vitro xylosylation of a mouse notch1 fragment recombinantly produced in sf9 insect cells, a bacterially expressed egf repeat from mouse notch2 modified in vitro by rumi and gxylt2 and in vivo by co-expression of the enzyme with the notch1 fragment. The enzyme was shown to be a typical type ii membrane-bound glycosyltransferase localized in the endoplasmic reticulum.
4. JAG1 (Protein jagged-1) up-regulates NOTCH2 by binding.
  Evidence (PMID 10551863; Homo sapiens; Binding Calcium-dependent.): Here we report the first x-ray structure of a functional fragment of a notch ligand, the dsl-egf3 domains of human jagged-1 (j-1dsl-egf3). The structure identifies a highly conserved face of the dsl domain and we show, by functional analysis of drosophila ligand mutants, that this surface is required for both cis- and trans-regulatory interactions with notch.
  Evidence (PMID 10958687; Homo sapiens; Binding Calcium-dependent.): Here we report the first x-ray structure of a functional fragment of a notch ligand, the dsl-egf3 domains of human jagged-1 (j-1dsl-egf3). The structure identifies a highly conserved face of the dsl domain and we show, by functional analysis of drosophila ligand mutants, that this surface is required for both cis- and trans-regulatory interactions with notch.
  Evidence (PMID 18660822; Homo sapiens; Binding Calcium-dependent.): Here we report the first x-ray structure of a functional fragment of a notch ligand, the dsl-egf3 domains of human jagged-1 (j-1dsl-egf3). The structure identifies a highly conserved face of the dsl domain and we show, by functional analysis of drosophila ligand mutants, that this surface is required for both cis- and trans-regulatory interactions with notch.
5. JAG2 (Protein jagged-2) up-regulates NOTCH2 by binding.
  Evidence (PMID 10958687; Homo sapiens): Binding of delta1, jagged1, and jagged2 to notch2 rapidly induces cleavage, nuclear translocation, and hyperphosphorylation of notch2
6. LFNG (Beta-1,3-N-acetylglucosaminyltransferase lunatic fringe) up-regulates NOTCH2 by binding.
  Evidence (PMID 11346656; Homo sapiens; Fucosylation): These observations indicate that the fringe proteins directly modify notch2, which is consistent with the recent finding that fringe is a glycosyltransferase that directly modifies notch. It was further indicated that lfng does this at a site from the n terminus through the 15th egf repeat of notch2, and mfng does so at a site from the 23rd through the 29th egf repeat of notch2.
7. MAML1 (Mastermind-like protein 1) up-regulates NOTCH2 by binding.
  Evidence (PMID 11101851; Homo sapiens): Maml1 binds to the ankyrin repeat domain of all four mammalian notch receptors, forms a dna-binding complex with icn and rbp-jkappa, and amplifies notch-induced transcription of hes1.
8. MAML3 (Mastermind-like protein 3) up-regulates NOTCH2 by binding.
  Evidence (PMID 12370315; Homo sapiens): We report here the cloning and characterization of two new genes, maml2 and maml3, that also function as transcriptional coactivators for notch receptors.
9. MDK (Midkine) up-regulates the activity of NOTCH2 by binding.
  Evidence (PMID 21632553; Homo sapiens, PANC-1 cell): MK mediates chemoresistance through binding and activation of Notch-2
10. MDK (Midkine) up-regulates NOTCH2 by binding.
  Evidence (PMID 18469519; Homo sapiens): We showed that mk binds to the notch2 receptor in hacat keratinocytes. We further found that mk activates notch2
11. MFNG (Beta-1,3-N-acetylglucosaminyltransferase manic fringe) up-regulates NOTCH2 by binding.
  Evidence (PMID 11346656; Homo sapiens): These observations indicate that the fringe proteins directly modify notch2, which is consistent with the recent finding that fringe is a glycosyltransferase that directly modifies notch (30, 31). It was further indicated that lfng does this at a site from the n terminus through the 15th egf repeat of notch2, and mfng does so at a site from the 23rd through the 29th egf repeat of notch2.
12. POGLUT1 (Protein O-glucosyltransferase 1) up-regulates NOTCH2 by binding.
  Evidence (PMID 22872643; Homo sapiens): O-glucosylation of epidermal growth factor-like (egf) repeats in the extracellular domain of notch is essential for notch function. O-glucose can be elongated by xylose to the trisaccharide, xylalfa1-3xylalfa1-3glcbeta1-o-ser, whose synthesis is catalyzed by the consecutive action of three glycosyltransferases. A udp-glucose:protein o-glucosyltransferase (poglut/rumi) transfers o-glucose to serine within the o-glucose consensus.
13. gamma-secretase (complex: PSEN1, NCSTN, APH1A, PSENEN) up-regulates the activity of NOTCH2 by cleavage.
  Evidence (PMID 25610395; Homo sapiens): The membrane-bound Notch segment that results from this cleavage, known as Notch Intracellular Truncation domain (NEXT), is a -secretase substrate (Kopan and Ilagan, 2009). -Secretase performs the subsequent cleavage at S3 (De Strooper et al., 1999), releasing Notch intracellular domain (NICD) from the membrane and allowing for signal transduction through binding with the CBL-1, Su(H), Lag-1 (CSL; Schroeter et al., 1998; Struhl and Adachi, 1998) family of DNA binding proteins.
14. LFNG (Beta-1,3-N-acetylglucosaminyltransferase lunatic fringe) down-regulates NOTCH2 by binding.
  Evidence (PMID 11346656; Homo sapiens): Although both manic fringe (mfng) and lunatic fringe (lfng) decreased the binding of jagged1 to notch2 and not that of delta1, the decrease by mfng was greater in degree than that by lfng. We also found that both fringe proteins reduced jagged1-triggered notch2 signaling, whereas neither affected delta1-triggered notch2 signaling.
15. GSK3B (Glycogen synthase kinase-3 beta) down-regulates the activity of NOTCH2 by phosphorylation at Ser2070 (DEYNVTPsPPGTVLT), Thr2068 (LLDEYNVtPSPPGTV), Ser2093 (GPNRSFLsLKHTPMG), Thr2074 (VTPSPPGtVLTSALS).
  Evidence (PMID 12794074; Homo sapiens, HEK-293 cell): Ser-2093 is efficiently phosphorylated by GSK-3β and, to a minor extent, residues Thr-2068 and/or Ser-2070 and Thr-2074 of Notch2 are also targets for GSK-3β-dependent phosphorylation. We also find that GSK-3β-dependent phosphorylation of Notch2 is inhibiting transcriptional activation of different Notch target genes.
  Evidence (PMID 12794074; Homo sapiens, HEK-293 cell): We show that gsk-3beta directly binds at c-terminal of the notch2 ankyrin repeats and phosphorylates thr-2068 and/or ser-2070, thr-2074, and thr-2093.
16. MBD2/NuRD complex (complex: MTA2, RBBP4, CHD3, MTA1, HDAC1, CHD4, RBBP7, GATAD2A, GATAD2B, HDAC2, MTA3, MBD2) represses the expression of NOTCH2 by transcriptional regulation.
  Evidence (PMID 31659254; Homo sapiens, hepatoma cell line): Here we report that ZNF774, a novel zinc-finger protein, inhibits the proliferation and invasion of HCC cells. Molecular characterization of this protein indicated that ZNF774 acts as a transcription repressor, and interrogation of ZNF774 interactome by affinity purification-coupled mass spectrometry revealed that ZNF774 is physically associated with the Mi-2/nucleosome remodeling and deacetylase (NuRD) complex in cells. We demonstrated that ZNF774 recruits the NuRD complex to the NOTCH2 promoter and represses NOTCH2 transcription.
17. MBD3/NuRD complex (complex: MTA2, MBD3, RBBP4, CHD3, MTA1, HDAC1, CHD4, RBBP7, GATAD2A, GATAD2B, HDAC2, MTA3) represses the expression of NOTCH2 by transcriptional regulation.
  Evidence (PMID 31659254; Homo sapiens, hepatoma cell line): Here we report that ZNF774, a novel zinc-finger protein, inhibits the proliferation and invasion of HCC cells. Molecular characterization of this protein indicated that ZNF774 acts as a transcription repressor, and interrogation of ZNF774 interactome by affinity purification-coupled mass spectrometry revealed that ZNF774 is physically associated with the Mi-2/nucleosome remodeling and deacetylase (NuRD) complex in cells. We demonstrated that ZNF774 recruits the NuRD complex to the NOTCH2 promoter and represses NOTCH2 transcription.